hexadecan-1-ol + O2 = hexadecanal + H2O2
Rhea reaction RHEA:76475

Left side:
- hexadecan-1-ol: CHEBI:16125; formula C16H34O, charge 0; SMILES CCCCCCCCCCCCCCCCO
- O2 [dioxygen]: CHEBI:15379; formula O2, charge 0; SMILES O=O
Right side:
- hexadecanal: CHEBI:17600; formula C16H32O, charge 0; SMILES CCCCCCCCCCCCCCCC=O
- H2O2 [hydrogen peroxide]: CHEBI:16240; formula H2O2, charge 0; SMILES OO
Reaction SMILES (left to right): CCCCCCCCCCCCCCCCO.O=O>>[H]C(=O)CCCCCCCCCCCCCCC.[H]OO[H]
Status: approved, chemically balanced.
Gene Ontology function: GO:0046577 long-chain-alcohol oxidase activity
Specific form of: a long-chain primary fatty alcohol + O2 = a long-chain fatty aldehyde + H2O2 (RHEA:22756)

Literature: PMID:18396913
